A drug group

## Class
Hormonal agent
DG01629  Adrenocorticotropic hormone (ACTH)

This drug group is Tetracosactide.
KEGG drug group DG00493

## Members
D00284  Cosyntropin (USP); Tetracosactide (INN)  <US>
D02105  Tetracosactide acetate (JAN)  <JP>

## Comment
ATC code: H01AA02
